Automatic matches of the figure's words to Homo sapiens gene names (unchecked): NAP1L1, HDGF, CDK4, CDK6, CCND1

Caption: NAP1L1-associated pathway. Potential implication of NAP1L1 in JNK signaling pathway. Interactions between NAP1L1 and HDGF activate cJUN and thereby activate oncogene transcription [128]
Paper: Comparative Review on Cancer Pathology from Aberrant Histone Chaperone Activity. Jiho Lee, et al. Int J Mol Sci. 2024 Jun;25(12). PMC11203986, F8
Pathway figure: NAP1L1-associated pathway
